# Fosfonet
KEGG drug group DG00652

Members:
C05682  Phosphonoacetate
D04254  Fosfonet sodium (USAN/INN)

Comment:
ATC code: J05AD02
